PDCD1
Organism: Homo sapiens

Complexes listed under this subunit:
PDCD1, PDCD1LG2 [PDB; PDB:6umt]
PDCD1 x2, CD274 x2 [PDB; PDB:4zqk, PDB:5ius]
PDCD1 x4 [PDB; PDB:9hk1, PDB:7cgw, PDB:5ggs, PDB:7cu5, PDB:7bxa, PDB:6jjp, PDB:8u32, PDB:7wvm]